Relations of Homo sapiens PLCH2 in HumanCyc, through Pathway Commons
The pairs below are inferred automatically from reactions and complexes. Any citations are for those, not for the pair itself.

PLCH2 catalyses a step that follows the step catalysed by INPP5B [PMID 1644792, 1718960, 2167438, 7607669, 7612006, 7633416 and 21 more]; INPP5E [PMID 1644792, 2167438, 7607669, 7612006, 7633416, 7721860 and 20 more]; INPP5F [PMID 11274189]; INPP5J [PMID 10593988]; INPP5K [PMID 10753883]; OCRL [PMID 1644792, 2167438, 7607669, 7612006, 7633416, 7721860 and 20 more]; SYNJ1 [PMID 1644792, 2167438, 7607669, 7612006, 7633416, 7721860 and 21 more]; SYNJ2 [PMID 1644792, 2167438, 7607669, 7612006, 7633416, 7721860 and 21 more]; TPTE2.
PLCH2 catalyses a step that precedes the step catalysed by AGK; CEPT1 [PMID 1644792, 2167438, 7607669, 7612006, 7633416, 7789993 and 17 more]; DAGLA [PMID 1333955, 1644792, 2550068, 2841328, 7890667, 8407970 and 15 more]; DAGLB [PMID 1333955, 1644792, 2550068, 2841328, 7890667, 8407970 and 15 more]; DGAT1 [PMID 1644792, 2167438, 7607669, 7612006, 7633416, 7789993 and 17 more]; DGAT2 [PMID 1644792, 2167438, 7607669, 7612006, 7633416, 7789993 and 17 more]; DGKA [PMID 1333955, 1644792, 2167438, 2175712, 2550068, 2841328 and 32 more]; DGKB [PMID 1333955, 1644792, 2167438, 2175712, 2550068, 2841328 and 32 more]; DGKD [PMID 1333955, 1644792, 2167438, 2175712, 2550068, 2841328 and 32 more]; DGKE [PMID 1333955, 1644792, 2175712, 2550068, 2841328, 7890667 and 16 more]; DGKG [PMID 1333955, 1644792, 2167438, 2175712, 2550068, 2841328 and 32 more]; DGKH [PMID 1333955, 1644792, 2167438, 2175712, 2550068, 2841328 and 32 more]; DGKI [PMID 1333955, 1644792, 2167438, 2175712, 2550068, 2841328 and 32 more]; DGKK [PMID 1333955, 1644792, 2175712, 2550068, 2841328, 7890667 and 16 more]; DGKQ [PMID 1333955, 1644792, 2167438, 2175712, 2550068, 2841328 and 32 more]; DGKZ [PMID 1333955, 1644792, 2167438, 2175712, 2550068, 2841328 and 32 more]; INPP1 [PMID 1644792, 2167438, 2906139, 7607669, 7612006, 7633416 and 18 more]; INPP5F; LIPE [PMID 8812477]; MOGAT1; MOGAT3; SELENOI [PMID 1644792, 2167438, 7607669, 7612006, 7633416, 7789993 and 17 more].
PLCH2 controls consumption of 1-phosphatidyl-1D-myo-inositol 4-phosphate.
PLCH2 controls production of 1D-myo-inositol 1,4-bisphosphate(4-) [PMID 1644792, 2167438, 7607669, 7612006, 7633416, 7789993 and 16 more].